Leveraging reactivity to gain precise control over macromolecular structures with photocatalysis in reversible-deactivation radical polymerizations
Leveraging reactivity to gain precise control over macromolecular structures with photocatalysis in reversible-deactivation radical polymerizations. Jared G. Baker, et al. Chem Sci. 2025 Aug 11;16(34). PMC12337773, F1

(A) General mechanism of atom transfer radical polymerization (ATRP) highlighting mechanistic steps for control, where X can be a halogen or a pseudo-halogen. (B) General mechanism of photocatalyzed ATRP through the oxidative quenching pathway (PC = photocatalyst). (C) General mechanism of photocatalyzed ATRP through the reductive quenching pathway (ED = electron donor).24
